HOXB-AS4 (Homo sapiens): relations recorded in Comparative Toxicogenomics Database
Pathway Commons computed the links between genes from records about chemicals. Many just mean that two genes share a chemical or a treatment in the cited papers.

HOXB-AS4 controls expression of HOXB9 [PMID 33656867].
HOXB-AS4 is affected by hydroxyl [PMID 33656867].